Pathway figure: Comparison of results with the known response pathway
Paper: Systematic profiling of cellular phenotypes with spotted cell microarrays reveals mating-pheromone response genes. Rammohan Narayanaswamy, et al. Genome Biol. 2006;7(1):R6-R6. PMC1431703, Figure 5
Automatic matches of the figure's words to Homo sapiens gene names (unchecked): ISY1, FAR1, PLP1, PLP2, CDC73, CDC42, MRPL9, MRPL10, MRPL16, MRPL28

Caption: Comparison of results with the known response pathway. This comparison reveals that of the 18 known genes expected to be found in this screen, 15 were recovered (red labels); three core genes were missed (gray labels). Thirteen genes are pathway inhibitors (blue labels) whose corresponding deletion strains shmoo. Ten known pathway genes are absent from the deletion collection (green labels). Of the 15 putative additional genes found, nine (black labels, boxed) could be associated with the core pathway via protein interactions or mRNA coexpression with intermediates (pink labels, boxed). Four network-implicated intermediates (orange labels, boxed) were also found in the initial cell-chip screen, though not reconfirmed. Bold arrows mark the canonical signal transduction cascade leading to transcriptional changes. Thin black arrows indicate activation; barred lines indicate inhibition; dotted lines indicate functional genomics linkages [40]. Genes with asterisks are also implicated in filamentous growth [54].
